# X-linked interleukin-1 receptor accessory protein-like 2 (gene IL1RAPL2, UniProt Q9NP60, HMDBP12397); also called IL-1 receptor accessory protein-like 2, IL-1-RAPL-2, IL-1RAPL-2, IL1RAPL-2, IL1RAPL-2-related protein, Interleukin-1 receptor 9, Three immunoglobulin domain-containing IL-1 receptor-related 1, IL-1R-9, IL-1R9, TIGIRR-1

Organism: Homo sapiens
EC: 3.2.2.6
Domains: ig (PF00047), TIR (PF01582), Ig_2 (PF13895), Ig_6 (PF18452)

## Gene Ontology
Biological process: regulation of presynapse assembly; central nervous system development
Cellular component: plasma membrane; glutamatergic synapse; integral to membrane
Molecular function: NAD(P)+ nucleosidase activity; interleukin-1, type II, blocking receptor activity; interleukin-1 receptor activity; NAD+ nucleotidase, cyclic ADP-ribose generating

## References
PMID 14702039, PMID 15489334, PMID 15772651, PMID 16959974, PMID 10882729, PMID 11031108, PMID 11587848, PMID 10757639